GALT (Homo sapiens): relations recorded in HumanCyc
The pairs below are inferred automatically from reactions and complexes. Any citations are for those, not for the pair itself.

GALT catalyses a step that follows the step catalysed by SLC35D2; UGP2 [PMID 1897530, 2011574, 5348606, 5427280, 8198125, 8551426 and 2 more].
GALT catalyses a step that precedes the step catalysed by A4GALT [PMID 10747952, 10748143, 11896312]; B3GALT1 [PMID 9582303]; B3GALT4 [PMID 1606358, 9312075, 21519903]; B3GALT5 [PMID 3349045, 10212226, 10837462]; B4GALT1 [PMID 9857011, 11947697, 12763019]; B4GALT2 [PMID 9405390]; B4GALT3 [PMID 9405390]; B4GALT4 [PMID 9792633, 35508452]; B4GALT5; B4GALT6 [PMID 10320813]; CDK11A; GDPGP1 [PMID 21507950]; LALBA [PMID 11947697]; PGM2L1; UGP2 [PMID 1897530, 2011574, 5348606, 5427280, 8631325]; UGT8 [PMID 9125199, 25519837].